A KEGG ortholog group

Functional classification:
* KEGG Orthology (KO) > Brite Hierarchies > Protein families: genetic information processing > Chaperones and folding catalysts
* Chaperones and folding catalysts > Heat shock proteins > HSP40 / DNAJ

This ortholog is DnaJ homolog subfamily A member 4.
KEGG ortholog K09505
Symbol: DNAJA4

Genes in model organisms:
* Homo sapiens (human): DNAJA4
* Mus musculus (house mouse): Dnaja4
* Rattus norvegicus (rat): Dnaja4
* Danio rerio (zebrafish): dnaja

References:
* Walker VE et al. Hsp40 chaperones promote degradation of the HERG potassium channel. J Biol Chem 285:3319-29 (2010) PMID:19940115
